Particulate Matter (part 20 of 42)
Mus musculus, Comparative Toxicogenomics Database, MeSH D052638

- [Particulate Matter results in increased abundance of Nitrates] which results in increased expression of MAPK6 mRNA (PMID 35964746)
- [Air Pollutants results in increased abundance of Particulate Matter] which results in increased expression of MAPK8 mRNA (PMID 34331613)
- [Air Pollutants results in increased abundance of Particulate Matter] which results in increased expression of MAPK8 protein (PMID 34331613)
- astaxanthine inhibits the reaction [[Vehicle Emissions results in increased abundance of Particulate Matter] which results in increased phosphorylation of MAPK8 protein] (PMID 33008094)
- [Vehicle Emissions results in increased abundance of Particulate Matter] which results in increased phosphorylation of MAPK8 protein (PMID 33008094)
- [Air Pollutants results in increased abundance of Particulate Matter] which results in increased expression of MAPK8IP2 mRNA (PMID 32579111)
- [Air Pollutants results in increased abundance of Particulate Matter] which results in increased expression of MAPK8IP3 mRNA (PMID 32579111)
- [Air Pollutants results in increased abundance of Particulate Matter] which results in increased expression of MAPKBP1 mRNA (PMID 32579111)
- [Particulate Matter results in increased abundance of Nitrates] which results in increased expression of MAPRE1 mRNA (PMID 35964746)
- [Air Pollutants results in increased abundance of Particulate Matter] which results in increased expression of MAPT mRNA (PMID 32579111)
- [Air Pollutants results in increased abundance of Particulate Matter] which results in increased phosphorylation of MAPT protein (PMID 33794265)
- [Particulate Matter results in increased abundance of Nitrates] which results in increased expression of MARCHF6 mRNA (PMID 35964746)
- [Air Pollutants results in increased abundance of Particulate Matter] which results in decreased expression of MARCHF8 mRNA (PMID 29883952)
- [Air Pollutants results in increased abundance of Particulate Matter] which results in decreased expression of MARCKS mRNA (PMID 34356074)
- [Air Pollutants results in increased abundance of Particulate Matter] which results in increased expression of MARCKSL1 mRNA (PMID 36008994)
- [Particulate Matter results in increased abundance of Nitrates] which results in increased expression of MARCKSL1 mRNA (PMID 35964746)
- [Air Pollutants results in increased abundance of Particulate Matter] which results in increased expression of MARK2 mRNA (PMID 32579111)
- [Air Pollutants results in increased abundance of Particulate Matter] which results in increased expression of MARK4 mRNA (PMID 32579111)
- [Particulate Matter results in increased abundance of Nitrates] which results in increased expression of MARS1 mRNA (PMID 35964746)
- [Air Pollutants results in increased abundance of Particulate Matter] which results in decreased expression of MARVELD1 mRNA (PMID 36008994)
- [Air Pollutants results in increased abundance of Particulate Matter] which results in increased expression of MAST1 mRNA (PMID 32579111)
- [Air Pollutants results in increased abundance of Particulate Matter] which results in increased expression of MAST2 mRNA (PMID 32579111)
- [Particulate Matter results in increased abundance of Nitrates] which results in increased expression of MAST2 mRNA (PMID 35964746)
- [Air Pollutants results in increased abundance of Particulate Matter] which results in increased expression of MAST3 mRNA (PMID 32579111)
- [Particulate Matter results in increased abundance of Nitrates] which results in increased expression of MAST3 mRNA (PMID 35964746)
- [Air Pollutants results in increased abundance of Particulate Matter] which results in decreased expression of MASTL mRNA (PMID 36008994)
- [Air Pollutants results in increased abundance of Particulate Matter] which results in increased expression of MAT1A mRNA (PMID 29883952)
- [Particulate Matter results in increased abundance of Nitrates] which results in increased expression of MAT2A mRNA (PMID 35964746)
- [Air Pollutants results in increased abundance of Particulate Matter] which results in decreased expression of MAU2 mRNA (PMID 29883952)
- [Air Pollutants results in increased abundance of Particulate Matter] which results in increased expression of MAU2 mRNA (PMID 32579111)
- [Particulate Matter results in increased abundance of Nitrates] which results in increased expression of MAVS mRNA (PMID 35964746)
- [Particulate Matter results in increased abundance of Nitrates] which results in increased expression of MAZ mRNA (PMID 35964746)
- [Air Pollutants results in increased abundance of Particulate Matter] which results in increased expression of MB21D2 mRNA (PMID 34356074)
- [Particulate Matter results in increased abundance of Nitrates] which results in increased expression of MBD1 mRNA (PMID 35964746)
- [Particulate Matter results in increased abundance of Nitrates] which results in increased expression of MBD2 mRNA (PMID 35964746)
- [Particulate Matter results in increased abundance of Nitrates] which results in increased expression of MBD3 mRNA (PMID 35964746)
- [Particulate Matter results in increased abundance of Nitrates] which results in increased expression of MBNL1 mRNA (PMID 35964746)
- [Particulate Matter results in increased abundance of Nitrates] which results in increased expression of MBNL2 mRNA (PMID 35964746)
- [Air Pollutants results in increased abundance of Particulate Matter] which results in increased expression of MBNL3 mRNA (PMID 29883952)
- [Air Pollutants results in increased abundance of Particulate Matter] which results in increased expression of MBOAT7 mRNA (PMID 32579111)
- [Particulate Matter results in increased abundance of Nitrates] which results in increased expression of MBTPS1 mRNA (PMID 35964746)
- [Particulate Matter results in increased abundance of Nitrates] which results in increased expression of MCAT mRNA (PMID 35964746)
- [Air Pollutants results in increased abundance of Particulate Matter] which results in decreased expression of MCCC2 mRNA (PMID 29883952)
- [Air Pollutants results in increased abundance of Particulate Matter] which results in decreased expression of MCF2L mRNA (PMID 29883952)
- [Air Pollutants results in increased abundance of Particulate Matter] which results in decreased expression of MCHR1 mRNA (PMID 39002939)
- [Air Pollutants results in increased abundance of Particulate Matter] which results in increased expression of MCHR1 mRNA (PMID 32579111, 32780721)
- [Air Pollutants results in increased abundance of Particulate Matter] which results in decreased expression of MCM10 mRNA (PMID 36008994)
- [Particulate Matter results in increased abundance of Nitrates] which results in increased expression of MCM3 mRNA (PMID 35964746)
- [Air Pollutants results in increased abundance of Particulate Matter] which results in increased expression of MCM3AP mRNA (PMID 32579111)
- [Particulate Matter results in increased abundance of Nitrates] which results in increased expression of MCM4 mRNA (PMID 35964746)
- [Air Pollutants results in increased abundance of Particulate Matter] which results in decreased expression of MCM5 mRNA (PMID 36008994)
- [Particulate Matter results in increased abundance of Nitrates] which results in increased expression of MCM5 mRNA (PMID 35964746)
- [Air Pollutants results in increased abundance of Particulate Matter] which results in decreased expression of MCM6 mRNA (PMID 36008994)
- [Air Pollutants results in increased abundance of Particulate Matter] which results in decreased expression of MCM7 mRNA (PMID 36008994)
- [Air Pollutants results in increased abundance of Particulate Matter] which results in increased expression of MCPT8 mRNA (PMID 34356074)
- [Particulate Matter results in increased abundance of Nitrates] which results in increased expression of MCRIP1 mRNA (PMID 35964746)
- [Air Pollutants results in increased abundance of Particulate Matter] which results in decreased expression of MCRIP2 mRNA (PMID 29883952)
- [Particulate Matter results in increased abundance of Nitrates] which results in increased expression of MCTP1 mRNA (PMID 35964746)
- [Air Pollutants results in increased abundance of Particulate Matter] which results in increased expression of MCTS2 mRNA (PMID 32579111)
- [Particulate Matter results in increased abundance of Nitrates] which results in increased expression of MCUR1 mRNA (PMID 35964746)
- [Particulate Matter results in increased abundance of Nitrates] which results in increased expression of MDC1 mRNA (PMID 35964746)
- [Particulate Matter results in increased abundance of Nitrates] which results in increased expression of MDH1 mRNA (PMID 35964746)
- [Air Pollutants results in increased abundance of Particulate Matter] which results in increased expression of MDM1 mRNA (PMID 29883952)
- [Air Pollutants results in increased abundance of Particulate Matter] which results in increased expression of MDN1 mRNA (PMID 32579111)
- [Particulate Matter results in increased abundance of Nitrates] which results in increased expression of MDP1 mRNA (PMID 35964746)
- [Air Pollutants results in increased abundance of Particulate Matter] which results in decreased expression of ME1 mRNA (PMID 29883952)
- [Particulate Matter results in increased abundance of Nitrates] which results in increased expression of MEA1 mRNA (PMID 35964746)
- [Air Pollutants results in increased abundance of Particulate Matter] which results in increased expression of MEAK7 mRNA (PMID 32579111)
- [Air Pollutants results in increased abundance of Particulate Matter] which results in increased expression of MECP2 mRNA (PMID 29883952)
- [Particulate Matter results in increased abundance of Nitrates] which results in increased expression of MED11 mRNA (PMID 35964746)
- [Air Pollutants results in increased abundance of Particulate Matter] which results in increased expression of MED13L mRNA (PMID 32579111)
- [Air Pollutants results in increased abundance of Particulate Matter] which results in increased expression of MED15 mRNA (PMID 32579111)
- [Air Pollutants results in increased abundance of Particulate Matter] which results in increased expression of MED16 mRNA (PMID 32579111)
- [Particulate Matter results in increased abundance of Nitrates] which results in increased expression of MED19 mRNA (PMID 35964746)
- [Air Pollutants results in increased abundance of Particulate Matter] which results in increased expression of MED21 mRNA (PMID 32579111)
- [Air Pollutants results in increased abundance of Particulate Matter] which results in increased expression of MED24 mRNA (PMID 32579111)
- [Particulate Matter results in increased abundance of Nitrates] which results in increased expression of MED29 mRNA (PMID 35964746)
- [Particulate Matter results in increased abundance of Nitrates] which results in increased expression of MED9 mRNA (PMID 35964746)
- [Air Pollutants results in increased abundance of Particulate Matter] which results in increased expression of MEF2A mRNA (PMID 29883952)
- [Air Pollutants results in increased abundance of Particulate Matter] which results in increased expression of MEF2C mRNA (PMID 32780721)
- [Air Pollutants results in increased abundance of Particulate Matter] which results in increased expression of MEF2D mRNA (PMID 32579111)
- [Air Pollutants results in increased abundance of Particulate Matter] which results in increased expression of MEG3 mRNA (PMID 32579111)
- [Air Pollutants results in increased abundance of Particulate Matter] which results in increased expression of MEGF8 mRNA (PMID 32579111)
- [Air Pollutants results in increased abundance of Particulate Matter] which results in decreased expression of MELK mRNA (PMID 36008994)
- [Particulate Matter results in increased abundance of Nitrates] which results in increased expression of MEN1 mRNA (PMID 35964746)
- [Particulate Matter results in increased abundance of Nitrates] which results in increased expression of MEPCE mRNA (PMID 35964746)
- [Air Pollutants results in increased abundance of Particulate Matter] which results in increased expression of MEST mRNA (PMID 32780721)
- [Particulate Matter results in increased abundance of Nitrates] which results in increased expression of MEST mRNA (PMID 35964746)
- [Air Pollutants results in increased abundance of Particulate Matter] which results in decreased expression of MET mRNA (PMID 34416640)
- [Vehicle Emissions results in increased abundance of Particulate Matter] which results in increased expression of MET mRNA (PMID 31568751)
- [Air Pollutants results in increased abundance of Particulate Matter] which results in increased expression of METTL17 mRNA (PMID 32579111)
- [Particulate Matter results in increased abundance of Nitrates] which results in increased expression of METTL23 mRNA (PMID 35964746)
- [Particulate Matter results in increased abundance of Nitrates] which results in increased expression of METTL9 mRNA (PMID 35964746)
- [Air Pollutants results in increased abundance of Particulate Matter] which results in decreased expression of MEX3B mRNA (PMID 29883952)
- [Air Pollutants results in increased abundance of Particulate Matter] which results in increased expression of MEX3D mRNA (PMID 32579111)
- [Particulate Matter results in increased abundance of Nitrates] which results in increased expression of MFAP1B mRNA (PMID 35964746)
- [Particulate Matter results in increased abundance of Nitrates] which results in increased expression of MFAP3L mRNA (PMID 35964746)
- [Air Pollutants results in increased abundance of Particulate Matter] which results in increased expression of MFAP4 mRNA (PMID 29883952)
- [Air Pollutants results in increased abundance of Particulate Matter] which results in increased expression of MFF protein (PMID 33780121)
- [Vehicle Emissions results in increased abundance of Particulate Matter] which results in increased expression of MFGE8 mRNA (PMID 34429070)
- [Particulate Matter co-treated with Sulfur Dioxide co-treated with Nitrogen Dioxide] results in decreased expression of MFN1 protein (PMID 27521637)
- [Air Pollutants results in increased abundance of Particulate Matter] which results in decreased expression of MFN2 protein (PMID 33780121)
- [Particulate Matter co-treated with Sulfur Dioxide co-treated with Nitrogen Dioxide] results in decreased expression of MFN2 protein (PMID 27521637)
- [Particulate Matter results in increased abundance of Nitrates] which results in increased expression of MFN2 mRNA (PMID 35964746)
- [Particulate Matter results in increased abundance of Nitrates] which results in increased expression of MFNG mRNA (PMID 35964746)
- [Air Pollutants results in increased abundance of Particulate Matter] which results in increased expression of MFSD1 mRNA (PMID 32579111)
- [Air Pollutants results in increased abundance of Particulate Matter] which results in increased expression of MFSD12 mRNA (PMID 32579111)
- [Air Pollutants results in increased abundance of Particulate Matter] which affects the expression of MFSD2A mRNA (PMID 32780721)
- [Particulate Matter results in increased abundance of Nitrates] which results in increased expression of MFSD2B mRNA (PMID 35964746)
- [Air Pollutants results in increased abundance of Particulate Matter] which results in increased expression of MFSD6L mRNA (PMID 29883952)
- [Particulate Matter results in increased abundance of Nitrates] which results in increased expression of MGAT1 mRNA (PMID 35964746)
- [Air Pollutants results in increased abundance of Particulate Matter] which results in increased expression of MGAT4B mRNA (PMID 32579111)
- [Air Pollutants results in increased abundance of Particulate Matter] which results in increased expression of MGAT5B mRNA (PMID 32579111)
- [Air Pollutants results in increased abundance of Particulate Matter] which results in decreased expression of MGLL mRNA (PMID 29883952)
- [Air Pollutants results in increased abundance of Particulate Matter] which results in increased expression of MGRN1 mRNA (PMID 32579111)
- [Particulate Matter results in increased abundance of Nitrates] which results in increased expression of MGRN1 mRNA (PMID 35964746)
- [Air Pollutants results in increased abundance of Particulate Matter] which results in increased expression of MGST1 mRNA (PMID 32579111)
- [Particulate Matter results in increased abundance of Nitrates] which results in increased expression of MIA3 mRNA (PMID 35964746)
- [Air Pollutants results in increased abundance of Particulate Matter] which results in increased expression of MIAT mRNA (PMID 32579111)
- [Air Pollutants results in increased abundance of Particulate Matter] which results in increased expression of MIB2 mRNA (PMID 32579111)
- [Air Pollutants results in increased abundance of Particulate Matter] which results in increased expression of MICAL3 mRNA (PMID 32579111)
- [Air Pollutants results in increased abundance of Particulate Matter] which results in decreased expression of MICALL1 mRNA (PMID 29883952)
- [Particulate Matter results in increased abundance of Nitrates] which results in increased expression of MICU1 mRNA (PMID 35964746)
- [Air Pollutants results in increased abundance of Particulate Matter] which results in decreased expression of MID1 mRNA (PMID 29883952)
- [Vehicle Emissions results in increased abundance of Particulate Matter] which affects the methylation of MID1 intron (PMID 30975218)
- [Particulate Matter results in increased abundance of Nitrates] which results in increased expression of MID1IP1 mRNA (PMID 35964746)
- [Air Pollutants results in increased abundance of Particulate Matter] which results in increased expression of MIDEAS mRNA (PMID 32579111)
- [Vehicle Emissions results in increased abundance of Particulate Matter] which results in increased expression of MIEF2 mRNA (PMID 36246901)
- [Particulate Matter results in increased abundance of Nitrates] which results in increased expression of MIEN1 mRNA (PMID 35964746)
- [Particulate Matter results in increased abundance of Nitrates] which results in increased expression of MIF mRNA (PMID 35964746)
- [Particulate Matter results in increased abundance of Nitrates] which results in increased expression of MIF4GD mRNA (PMID 35964746)
- [Particulate Matter results in increased abundance of Nitrates] which results in increased expression of MINDY1 mRNA (PMID 35964746)
- [Air Pollutants results in increased abundance of Particulate Matter] which results in increased expression of MINDY4 mRNA (PMID 29883952)
- [Air Pollutants results in increased abundance of Particulate Matter] which results in increased expression of MINK1 mRNA (PMID 32579111)
- [Particulate Matter results in increased abundance of Nitrates] which results in increased expression of MINK1 mRNA (PMID 35964746)
- [Particulate Matter results in increased abundance of Nitrates] which results in increased expression of MINPP1 mRNA (PMID 35964746)
- [Air Pollutants results in increased abundance of Particulate Matter] which results in decreased expression of MIR122 mRNA (PMID 34331613)
- [Air Pollutants results in increased abundance of Particulate Matter] which results in decreased expression of MIR1247 mRNA (PMID 34416640)
- [Particulate Matter co-treated with Sulfur Dioxide co-treated with Nitrogen Dioxide] results in increased expression of MIR1249 mRNA (PMID 30090456)
- [Air Pollutants results in increased abundance of Particulate Matter] which results in increased expression of MIR124A-1HG mRNA (PMID 32579111)
- [Air Pollutants results in increased abundance of Particulate Matter] which results in increased expression of MIR132 mRNA (PMID 29883952)
- [Air Pollutants results in increased abundance of Particulate Matter] which results in increased expression of MIR135B mRNA (PMID 34416640)
- [Air Pollutants results in increased abundance of Particulate Matter] which results in increased expression of MIR143 mRNA (PMID 34416640)
- [Air Pollutants results in increased abundance of Particulate Matter] which results in increased expression of MIR146B mRNA (PMID 34416640)
- [Air Pollutants results in increased abundance of Particulate Matter] which results in decreased expression of MIR149 mRNA (PMID 34331613, 34416640)
- [Air Pollutants results in increased abundance of Particulate Matter] which results in decreased expression of MIR151 mRNA (PMID 34416640)
- [Air Pollutants results in increased abundance of Particulate Matter] which results in decreased expression of MIR154 mRNA (PMID 29883952)
- [Air Pollutants results in increased abundance of Particulate Matter] which results in increased expression of MIR155 mRNA (PMID 34416640, 36008994)
- [Air Pollutants results in increased abundance of Particulate Matter] which results in increased expression of MIR15A mRNA (PMID 34416640)
- [Particulate Matter co-treated with Sulfur Dioxide co-treated with Nitrogen Dioxide] results in decreased expression of MIR185 mRNA (PMID 30090456)
- [Air Pollutants results in increased abundance of Particulate Matter] which results in decreased expression of MIR188 mRNA (PMID 34356074)
- [Particulate Matter co-treated with Sulfur Dioxide co-treated with Nitrogen Dioxide] results in decreased expression of MIR1894 mRNA (PMID 30090456)
- [Particulate Matter co-treated with Sulfur Dioxide co-treated with Nitrogen Dioxide] results in decreased expression of MIR1927 mRNA (PMID 30090456)
- [Air Pollutants results in increased abundance of Particulate Matter] which results in decreased expression of MIR1964 mRNA (PMID 34416640)
- [Air Pollutants results in increased abundance of Particulate Matter] which results in decreased expression of MIR1981 mRNA (PMID 34416640)
- [Air Pollutants results in increased abundance of Particulate Matter] which results in decreased expression of MIR19B-2 mRNA (PMID 29883952)
- [Air Pollutants results in increased abundance of Particulate Matter] which results in increased expression of MIR200C mRNA (PMID 34356074)
- [Air Pollutants results in increased abundance of Particulate Matter] which results in increased expression of MIR203 mRNA (PMID 34416640)
- [Air Pollutants results in increased abundance of Particulate Matter] which results in increased expression of MIR205 mRNA (PMID 34416640)
- [Particulate Matter co-treated with Sulfur Dioxide co-treated with Nitrogen Dioxide] results in increased expression of MIR205 mRNA (PMID 30090456)
- [Air Pollutants results in increased abundance of Particulate Matter] which results in increased expression of MIR211 mRNA (PMID 34416640)
- [Air Pollutants results in increased abundance of Particulate Matter] which results in decreased expression of MIR214 mRNA (PMID 34356074)
- [Air Pollutants results in increased abundance of Particulate Matter] which results in increased expression of MIR215 mRNA (PMID 34416640)
- [Air Pollutants results in increased abundance of Particulate Matter] which results in decreased expression of MIR219C mRNA (PMID 34416640)
- [Air Pollutants results in increased abundance of Particulate Matter] which results in increased expression of MIR21A mRNA (PMID 34416640)
- [Air Pollutants results in increased abundance of Particulate Matter] which results in decreased expression of MIR222 mRNA (PMID 34416640)
- [Air Pollutants results in increased abundance of Particulate Matter] which results in decreased expression of MIR223HG mRNA (PMID 36008994)
- [Air Pollutants results in increased abundance of Particulate Matter] which results in increased expression of MIR23A mRNA (PMID 34356074)
- [Air Pollutants results in increased abundance of Particulate Matter] which results in decreased expression of MIR27A mRNA (PMID 34331613, 34416640)
- [Air Pollutants results in increased abundance of Particulate Matter] which results in increased expression of MIR27A mRNA (PMID 34356074)
- [Air Pollutants results in increased abundance of Particulate Matter] which results in decreased expression of MIR298 mRNA (PMID 29883952)
- [Air Pollutants results in increased abundance of Particulate Matter] which results in decreased expression of MIR3060 mRNA (PMID 34416640)
- [Particulate Matter co-treated with Sulfur Dioxide co-treated with Nitrogen Dioxide] results in decreased expression of MIR3070B mRNA (PMID 30090456)
- [Air Pollutants results in increased abundance of Particulate Matter] which results in decreased expression of MIR3074-2 mRNA (PMID 34416640)
- [Particulate Matter co-treated with Sulfur Dioxide co-treated with Nitrogen Dioxide] results in decreased expression of MIR3095 mRNA (PMID 30090456)
- [Air Pollutants results in increased abundance of Particulate Matter] which results in increased expression of MIR30D mRNA (PMID 34356074)
- [Particulate Matter co-treated with Sulfur Dioxide co-treated with Nitrogen Dioxide] results in increased expression of MIR30E mRNA (PMID 30090456)
- [Air Pollutants results in increased abundance of Particulate Matter] which results in decreased expression of MIR3107 mRNA (PMID 34416640)
- [Air Pollutants results in increased abundance of Particulate Matter] which results in decreased expression of MIR3110 mRNA (PMID 34356074)
- [Air Pollutants results in increased abundance of Particulate Matter] which results in increased expression of MIR3110 mRNA (PMID 34416640)
- [Air Pollutants results in increased abundance of Particulate Matter] which results in decreased expression of MIR322 mRNA (PMID 34331613, 34356074)
- [Air Pollutants results in increased abundance of Particulate Matter] which results in decreased expression of MIR328 mRNA (PMID 34416640)
- [Air Pollutants results in increased abundance of Particulate Matter] which results in decreased expression of MIR329 mRNA (PMID 29883952)
- [Air Pollutants results in increased abundance of Particulate Matter] which results in increased expression of MIR329 mRNA (PMID 34416640)
- [Particulate Matter co-treated with Sulfur Dioxide co-treated with Nitrogen Dioxide] results in decreased expression of MIR338 mRNA (PMID 30090456)
- [Air Pollutants results in increased abundance of Particulate Matter] which results in increased expression of MIR342 mRNA (PMID 34356074)
- [Air Pollutants results in increased abundance of Particulate Matter] which results in increased expression of MIR344D-2 mRNA (PMID 29883952)
- [Air Pollutants results in increased abundance of Particulate Matter] which results in increased expression of MIR3473A mRNA (PMID 34356074)
- [Air Pollutants results in increased abundance of Particulate Matter] which results in decreased expression of MIR3474 mRNA (PMID 34331613)
- [Air Pollutants results in increased abundance of Particulate Matter] which results in decreased expression of MIR34B mRNA (PMID 34356074)
- [Particulate Matter co-treated with Sulfur Dioxide co-treated with Nitrogen Dioxide] results in increased expression of MIR34B mRNA (PMID 30090456)
- [Air Pollutants results in increased abundance of Particulate Matter] which results in decreased expression of MIR351 mRNA (PMID 34416640)
- [Air Pollutants results in increased abundance of Particulate Matter] which results in decreased expression of MIR365-1 mRNA (PMID 29883952)
- [Air Pollutants results in increased abundance of Particulate Matter] which results in increased expression of MIR365-2 mRNA (PMID 34356074)
- [Particulate Matter co-treated with Sulfur Dioxide co-treated with Nitrogen Dioxide] results in decreased expression of MIR374C mRNA (PMID 30090456)
- [Particulate Matter co-treated with Sulfur Dioxide co-treated with Nitrogen Dioxide] results in decreased expression of MIR375 mRNA (PMID 30090456)
- [Air Pollutants results in increased abundance of Particulate Matter] which results in decreased expression of MIR376A mRNA (PMID 29883952)
- [Air Pollutants results in increased abundance of Particulate Matter] which results in increased expression of MIR376B mRNA (PMID 34356074)
- [Air Pollutants results in increased abundance of Particulate Matter] which results in decreased expression of MIR3969 mRNA (PMID 34356074)
- [Particulate Matter co-treated with Sulfur Dioxide co-treated with Nitrogen Dioxide] results in decreased expression of MIR425 mRNA (PMID 30090456)
- [Air Pollutants results in increased abundance of Particulate Matter] which results in increased expression of MIR434 mRNA (PMID 34331613)
- [Particulate Matter co-treated with Sulfur Dioxide co-treated with Nitrogen Dioxide] results in increased expression of MIR434 mRNA (PMID 30090456)
- [Air Pollutants results in increased abundance of Particulate Matter] which results in increased expression of MIR449A mRNA (PMID 34416640)
- [Air Pollutants results in increased abundance of Particulate Matter] which results in increased expression of MIR449C mRNA (PMID 34416640)
- [[Air Pollutants results in increased abundance of Particulate Matter] which co-treated with Ovalbumin] results in decreased expression of MIR450-2 mRNA (PMID 36068749)
- [Air Pollutants results in increased abundance of Particulate Matter] which results in decreased expression of MIR450-2 mRNA (PMID 34356074)
- [Particulate Matter co-treated with Sulfur Dioxide co-treated with Nitrogen Dioxide] results in decreased expression of MIR450B mRNA (PMID 30090456)
- [Air Pollutants results in increased abundance of Particulate Matter] which results in increased expression of MIR466H mRNA (PMID 34356074)
- [Air Pollutants results in increased abundance of Particulate Matter] which results in decreased expression of MIR466I mRNA (PMID 34416640)
- [Air Pollutants results in increased abundance of Particulate Matter] which results in increased expression of MIR466K mRNA (PMID 34356074)
- [Air Pollutants results in increased abundance of Particulate Matter] which results in increased expression of MIR467E mRNA (PMID 29883952)
- [Air Pollutants results in increased abundance of Particulate Matter] which results in decreased expression of MIR486 mRNA (PMID 34356074, 34416640)
